nicotinate riboside salvage pathway II

Organism: Saccharomyces cerevisiae S288C
Source: YeastPathways SGD 22.5

Reaction steps:
1. reaction without a stored equation (RXN3O-205)
2. reaction without a stored equation (RXN3O-214)

Genes (2): URH1, PNP1

Identifier: PWY3O-236
Synonyms: nicotinic acid riboside salvage pathway II
Pathway class: NAD Biosynthesis
Part of: superpathway of NAD biosynthesis
Linked pathways: β-D-ribosylnicotinate -> nicotinate riboside salvage pathway I; nicotinate -> NAD salvage pathway V (PNC V cycle)
References: PMID 17914902

Summary:
Nicotinamide adenine dinucleotide (NAD) is an essential cofactor for cellular redox reactions and energy metabolism. NAD also has been shown to be an important substrate in a variety of biological processes, including transcriptional regulation, DNA repair, calcium-dependent signaling pathways, calorie-restriction-mediated life-span extension and age-associated diseases [PMID 12736687, 12648681]. NAD appears to affect these processes by regulating the Sir2p family of NAD-dependent deacetylases (Sirtuins) [PMID 12648681]. 

There are a number of pathways for NAD biosynthesis. In yeast and most other organisms, the two major pathways are de novo synthesis of NAD (the de novo pathway) and regeneration of NAD from its nicotinamide degradation products (the NAD salvage pathway) [PMID 12972620, 12648681]. NAD is synthesized de novo from tryptophan via kynurenine [PMID 12972620]. In this pathway tryptophan is converted to nicotinic acid mononucleotide (NAMN) in 6 enzymatic steps (catalyzed by Bna1-2p, and Bna4-7p) and one non-enzymatic step [PMID 12972620]. At NAMN the de novo pathway converges with the NAD salvage pathway and the last two steps to NAD are shared [PMID 12972620, 12648681]. In the yeast NAD salvage pathway, the vitamin precursors nicotinamide and nicotinic acid are converted to NAMN, the point of convergence with the de novo pathway [PMID 12648681]. The steps from nicotinic acid to NAD were elucidated by Preiss and Handler and are sometimes referred to as the Preiss-Handler pathway [PMID 13416279, 13563526]. Yeast can also import extracellular nicotinic acid into the cell by the permease Tna1p and then convert it into NAD via the Preiss-Handler pathway [PMID 12648681].

There are four additional pathways for synthesizing NAD in yeast: two salvage pathways from the vitamin precursor nicotinamide riboside (NR) and two salvage pathways from nicotinic acid riboside (NaR) [PMID 15137942, 17482543, 17914902]. Three of these salvage pathways converge first with the NAD salvage pathway and then with the de novo pathway, while the fourth, the NR salvage pathway I, is independent of both of these pathways. In the NR salvage pathway I, NR is phosphorylated to nicotinamide mononucleotide by the kinase Nrk1p, and then adenylated to NAD by Nma1p or Nma2p [PMID 15137942]. Bacteria such as Haemophilus influenza that lack the enzymes of the de novo and Preiss-Handler pathway can synthesize NAD from NR and nicotinamide mononucleotide as well [PMID 15137942]. Humans also appear to have this NR salvage pathway [PMID 15137942]. Yeast have a second NR salvage pathway (NR salvage pathway II) that is independent of Nrk1p; in NR salvage pathway II NR is split into a ribosyl product and nicotinamide, which is subsequently converted to NAD via enzymes of the NAD salvage pathway and de novo pathway [PMID 17482543]. The initial steps in the two NaR salvage pathways are similar to those of the NR salvage pathways and are catalyzed by the same enzymes; Nrk1p catalyzes the first step in the NR and NaR salvage pathways I and Urh1p and Pnp1p catalyze the first steps of the NR and NaR salvage pathways II [PMID 17914902].
